EC 2.7.1.186: mevalonate-3-phosphate 5-kinase (BRENDA)
Reaction: ATP + (R)-3-phosphomevalonate = ADP + (R)-3,5-bisphosphomevalonate
Class: Transferases > Transferring phosphorus-containing groups > Phosphotransferases with an alcohol group as acceptor
Synonyms: M3P5K, MVA-3-P 5-kinase, Ta0762
BRENDA pathways: mevalonate metabolism
MetaCyc pathways: mevalonate pathway III (Thermoplasma)

Vinokur, J.M.; Korman, T.P.; Cao, Z.; Bowie, J.U. Evidence of a novel mevalonate pathway in archaea (2014), Biochemistry, 53, 4161-4168.
Organisms: Thermoplasma acidophilum
Protein: Ta0762 (Q9HK44)
Natural substrates and products: ATP + (R)-3-phosphomevalonate -> ADP + mevalonate 3,5-bisphosphate (mevalonate-3-kinase and mevalonate-3-phosphate-5-kinase act sequentially in a putative alternate mevalonate pathway in Thermoplasma acidophilum)
Substrates and products: ATP + (R)-3-phosphomevalonate -> ADP + mevalonate 3,5-bisphosphate
KM: for (R)-3-phosphomevalonate (pH 8.0, 60°C, it is not possible to accurately determine the Km for mevalonate-3-phosphate-5-kinase, however, because the substrate is not commercially available and the detection limit of the assay is 0.03 mM substrate. The enzyme is still at Vmax when it is assayed with 0.06 mM mevalonate 3-phosphate, indicating that the Km is well below 0.06 mM)
kcat: 9 s-1 for (R)-3-phosphomevalonate (pH 8.0, 60°C)
Function: physiological function (mevalonate-3-kinase and mevalonate-3-phosphate-5-kinase act sequentially in a putative alternate mevalonate pathway in Thermoplasma acidophilum)
pH optimum: 6.5-9 (no significant pH dependence in the pH range of 6.5-9.0); 8 (assay at)
Temperature optimum: 60 °C
Thermal stability: 60 °C (1 h, enzyme retains more than 95% of its activity); 70 °C (1 h, about 75% loss of activity); 80 °C (1 h, complete loss of activity)
Cloning: expression in Escherichia coli
Names used: Ta0762 (locus name)

Motoyama, K.; Sobue, F.; Kawaide, H.; Yoshimura, T.; Hemmi, H. Conversion of mevalonate 3-kinase into 5-phosphomevalonate 3-kinase by single amino acid mutations (2019), Appl. Environ. Microbiol., 85, e00256-19 .
Organisms: Thermoplasma acidophilum, Thermoplasma acidophilum AMRC-C165, Thermoplasma acidophilum ATCC 25905, Thermoplasma acidophilum JCM 9062, Thermoplasma acidophilum NBRC 15155
Protein: Ta0762 (Q9HK44) [Thermoplasma acidophilum, Thermoplasma acidophilum AMRC-C165, Thermoplasma acidophilum ATCC 25905, Thermoplasma acidophilum JCM 9062, Thermoplasma acidophilum NBRC 15155]
Natural substrates and products: ATP + (R)-3-phosphomevalonate -> ADP + 3,5-bisphosphomevalonate [Thermoplasma acidophilum, Thermoplasma acidophilum JCM 9062, Thermoplasma acidophilum AMRC-C165, Thermoplasma acidophilum ATCC 25905, Thermoplasma acidophilum NBRC 15155]
Function: evolution (mevalonate 3-phosphate 5-kinase is an enzyme involved in the modified mevalonate pathway specific to limited species of thermophilic archaea) [Thermoplasma acidophilum]; metabolism (mevalonate 3-kinase plays a key role in a recently discovered modified mevalonate pathway specific to thermophilic archaea of the order Thermoplasmatales, pathway overview. In the pathway called modified MVA pathway II, mevalonate (MVA) is phosphorylated at the 3-hydroxyl group to yield 3-phosphomevalonate (MVA-3-P) by the action of mevalonate 3-kinase (M3K, EC 2.7.1.185) rather than at the 5-hydroxyl group as in the reaction of MVK (EC 2.7.4.2). M3K is also homologous to diphosphomevalonate decarboxylase (DMD). After the formation of MVA-3-P, another kinase, MVA-3-P 5-kinase (M3P5K), catalyzes its 5-phosphorylation, and a subsequent decarboxylation is catalyzed by another DMD homologue, 3,5-bisphosphomevalonate decarboxylase (BMD), to give isopentenyl phosphate (IP). IP is then phosphorylated by isopentenyl phosphate kinase (IPK) to yield isopentenyl diphosphate (IPP)) [Thermoplasma acidophilum]; physiological function (mevalonate 3-phosphate 5-kinase catalyzes the ATP-dependent 5-phosphorylation of 3-phosphomevalonate) [Thermoplasma acidophilum]
Cloning: gene Ta0762, the pBAD-TacM plasmid series contains the genes of M3K, M3P5K, BMD, and IPK for the expression of part of modified MVA pathway II. Although the M3K, M3P5K, and IPK genes are derived from Thermoplasma acidophilum, various BMD genes have been utilized for plasmid construction. Recombinant expression of His-tagged enzyme in Escherichia coli strain BL21 [Thermoplasma acidophilum]
Purification: recombinant His-tagged enzyme from Escherichia coli strain BL21 by nickel affinity chromatography [Thermoplasma acidophilum]
Names used: M3P5K [Thermoplasma acidophilum]; MVA-3-P 5-kinase [Thermoplasma acidophilum]; Ta0762 [Thermoplasma acidophilum]